GPR25 (G protein-coupled receptor 25)
Signalling relations curated in SPIKE. Organism: Homo sapiens.

Member of: Rhodopsin-gamma (family)